MNXR104676: Triacylglycerol acylhydrolase (16:0/18:1(9Z)/18:4(5Z,9Z,12Z,15Z))

Reaction: 1,2-Diacyl-sn-glycerol (1-hexadecanoyl,2-(9Z)-octadecenoyl, 16:0/18:1(9Z)) + Coniferonic acid (18:4(5Z,9Z,12Z,15Z)) = Triacylglycerol (16:0/18:1(9Z)/18:4(5Z,9Z,12Z,15Z)) + H2O
Not balanced or not checked.

The same reaction in each source database:
- BiGG TAGAH1601819Z1845Z9Z12Z15Z (Triacylglycerol acylhydrolase (16:0/18:1(9Z)/18:4(5Z,9Z,12Z,15Z))): 1,2-Diacyl-sn-glycerol (1-hexadecanoyl,2-(9Z)-octadecenoyl, 16:0/18:1(9Z)) + Coniferonic acid (18:4(5Z,9Z,12Z,15Z)) = H2O H2O + Triacylglycerol (16:0/18:1(9Z)/18:4(5Z,9Z,12Z,15Z))
- ModelSEED rxn35104 (triacylglycerol acylhydrolase (16:0/18:1(9Z)/18:4(5Z,9Z,12Z,15Z)); R_TAGAH1601819Z1845Z9Z12Z15Z): H2O + Triacylglycerol (16:0/18:1(9Z)/18:4(5Z,9Z,12Z,15Z)) = 1,2-Diacyl-sn-glycerol (1-hexadecanoyl,2-(9Z)-octadecenoyl, 16:0/18:1(9Z)) + coniferonic acid (18:4(5Z,9Z,12Z,15Z))
